EC 3.6.1.23: dUTP diphosphatase (part 2 of 2)

Other names: deoxyuridine-triphosphatase; desoxyuridine 5'-triphosphatase; desoxyuridine 5'-triphosphate nucleotidohydrolase; dUTPase; dUTP pyrophosphatase
Class: Hydrolases (EC 3.-.-.-) > Acting on acid anhydrides (EC 3.6.-.-) > In phosphorus-containing anhydrides (EC 3.6.1.-)
Reaction catalysed:
- dUTP + H2O = dUMP + diphosphate + H(+)
Rhea reactions: dUTP + H2O = dUMP + diphosphate + H(+) (RHEA:10248)
Cofactors recorded on its proteins: Mg(2+) (537)
Pathways recorded on its proteins:
- Pyrimidine metabolism; dUMP biosynthesis; dUMP from dCTP (dUTP route) (454)

- Human herpesvirus 8 type P (isolate GK18) (HHV-8) (Kaposi's sarcoma-associated herpesvirus): DUT (Q2HR78)
- Hydrogenobaculum sp. (strain Y04AAS1): dut (B4U6R8)
- Hydrogenovibrio crunogenus (strain DSM 25203 / XCL-2) (Thiomicrospira crunogena): dut (Q31EC7)
- Ictalurid herpesvirus 1 (strain Auburn) (IcHV-1) (Channel catfish herpesvirus): 49 (P28893)
- Idiomarina loihiensis (strain ATCC BAA-735 / DSM 15497 / L2-TR): dut (Q5QZB6)
- Invertebrate iridescent virus 6 (IIV-6) (Chilo iridescent virus): IIV6-438L (Q91F87)
- Janthinobacterium sp. (strain Marseille) (Minibacterium massiliensis): dut (A6SW68)
- Klebsiella pneumoniae subsp. pneumoniae (strain ATCC 700721 / MGH 78578): dut (A6TFN1), nudI (A6TBV3)
- Klebsiella variicola (strain 342) (Klebsiella pneumoniae): dut (B5XTG3), nudI (B5XNX5)
- Kluyveromyces lactis (strain ATCC 8585 / CBS 2359 / DSM 70799 / NBRC 1267 / NRRL Y-1140 / WM37) (Yeast) (Candida sphaerica): DUT1 (Q6CQN7)
- Lactococcus lactis subsp. lactis (strain IL1403) (Streptococcus lactis): dut (Q9CJ30)
- Laribacter hongkongensis (strain HLHK9): dut (C1D8V4)
- Legionella pneumophila (strain Corby): dut (A5IEX1)
- Legionella pneumophila (strain Lens): dut (Q5WTW6)
- Legionella pneumophila (strain Paris): dut (Q5X242)
- Legionella pneumophila subsp. pneumophila (strain Philadelphia 1 / ATCC 33152 / DSM 7513): dut (Q5ZSN0)
- Leifsonia xyli subsp. xyli (strain CTCB07): dut (Q6AFE0)
- Leptospira borgpetersenii serovar Hardjo-bovis (strain JB197): dut (Q04QV4)
- Leptospira borgpetersenii serovar Hardjo-bovis (strain L550): dut (Q04Z61)
- Leptospira interrogans serogroup Icterohaemorrhagiae serovar Lai (strain 56601): dut (Q8F729)
- Leptospira interrogans serogroup Icterohaemorrhagiae serovar copenhageni (strain Fiocruz L1-130): dut (P61909)
- Leptothrix cholodnii (strain ATCC 51168 / LMG 8142 / SP-6) (Leptothrix discophora (strain SP-6)): dut (B1Y839)
- Maedi visna virus (strain 1514 / clone LV1-1KS1) (MVV) (Visna lentivirus): pol (P23426)
- Maedi visna virus (strain 1514 / clone LV1-1KS2) (MVV) (Visna lentivirus): pol (P23427)
- Maedi visna virus (strain 1514) (MVV) (Visna lentivirus): pol (P03370)
- Maedi visna virus (strain KV1772) (MVV) (Visna lentivirus): pol (P35956)
- Mannheimia succiniciproducens (strain KCTC 0769BP / MBEL55E): dut (Q65R66)
- Maricaulis maris (strain MCS10) (Caulobacter maris): dut (Q0AK44)
- Mason-Pfizer monkey virus (MPMV) (Simian Mason-Pfizer virus): gag-pro-pol (P07572), gag-pro (P07570)
- Mesorhizobium japonicum (strain LMG 29417 / CECT 9101 / MAFF 303099) (Mesorhizobium loti (strain MAFF 303099)): dut (Q98C10)
- Methanocaldococcus jannaschii (strain ATCC 43067 / DSM 2661 / JAL-1 / JCM 10045 / NBRC 100440) (Methanococcus jannaschii): dut (Q58502)
- Methanococcoides burtonii (strain DSM 6242 / NBRC 107633 / OCM 468 / ACE-M): dut (Q12XH1)
- Methanopyrus kandleri (strain AV19 / DSM 6324 / JCM 9639 / NBRC 100938): dut (Q8TV34)
- Methanosarcina acetivorans (strain ATCC 35395 / DSM 2834 / JCM 12185 / C2A): dut (Q8TGX9)
- Methanosarcina barkeri (strain Fusaro / DSM 804): dut (Q46EG2)
- Methanosarcina mazei (strain ATCC BAA-159 / DSM 3647 / Goe1 / Go1 / JCM 11833 / OCM 88) (Methanosarcina frisia): dut (Q8PWG1)
- Methanothermobacter thermautotrophicus (strain ATCC 29096 / DSM 1053 / JCM 10044 / NBRC 100330 / Delta H) (Methanobacterium thermoautotrophicum): dut (O27642)
- Methylibium petroleiphilum (strain ATCC BAA-1232 / LMG 22953 / PM1): dut (A2SIY4)
- Methylobacillus flagellatus (strain ATCC 51484 / DSM 6875 / VKM B-1610 / KT): dut (Q1H4K3)
- Methylocella silvestris (strain DSM 15510 / CIP 108128 / LMG 27833 / NCIMB 13906 / BL2): dut (B8ET39)
- Methylococcus capsulatus (strain ATCC 33009 / NCIMB 11132 / Bath): dut (Q603M1)
- Monkeypox virus (MPXV): OPG046 (A0A7H0DN19)
- Mouse mammary tumor virus (strain BR6) (MMTV): gag-pro-pol (P03365), gag-pro (P10271)
- Mouse mammary tumor virus (strain C3H) (MMTV): gag-pro-pol (P11283), gag-pro (Q9IZT2)
- Murid herpesvirus 1 (strain Smith) (MuHV-1) (Mouse cytomegalovirus): DUT (Q69151)
- Mus musculus (Mouse): Dut (Q9CQ43)
- Mycobacterium avium (strain 104): dut (A0QIM8)
- Mycobacterium bovis (strain ATCC BAA-935 / AF2122/97): dut (P0A553)
- Mycobacterium bovis (strain BCG / Pasteur 1173P2): dut (A1KM35)
- Mycobacterium bovis (strain BCG / Tokyo 172 / ATCC 35737 / TMC 1019): dut (C1AFF6)
- Mycobacterium leprae (strain Br4923): dut (B8ZQW4)
- Mycobacterium leprae (strain TN): dut (Q49992)
- Mycobacterium marinum (strain ATCC BAA-535 / M): dut (B2HM03)
- Mycobacterium sp. (strain JLS): dut (A3PYI9)
- Mycobacterium sp. (strain KMS): dut (A1UF27)
- Mycobacterium tuberculosis (strain ATCC 25177 / H37Ra): dut (A5U649)
- Mycobacterium tuberculosis (strain ATCC 25618 / H37Rv): dut (P9WNS5)
- Mycobacterium tuberculosis (strain CDC 1551 / Oshkosh): dut (P9WNS4)
- Mycobacterium ulcerans (strain Agy99): dut (A0PT52)
- Mycolicibacterium gilvum (strain PYR-GCK) (Mycobacterium gilvum (strain PYR-GCK)): dut (A4TCR4)
- Mycolicibacterium paratuberculosis (strain ATCC BAA-968 / K-10) (Mycobacterium paratuberculosis): dut (P61910)
- Mycolicibacterium smegmatis (strain ATCC 700084 / mc(2)155) (Mycobacterium smegmatis): dut (A0QW08)
- Mycolicibacterium vanbaalenii (strain DSM 7251 / JCM 13017 / BCRC 16820 / KCTC 9966 / NRRL B-24157 / PYR-1) (Mycobacterium vanbaalenii): dut (A1T7Y0)
- Nautilia profundicola (strain ATCC BAA-1463 / DSM 18972 / AmH): dut (B9L823)
- Neisseria gonorrhoeae (strain ATCC 700825 / FA 1090): dut (Q5F9E0)
- Neisseria gonorrhoeae (strain NCCP11945): dut (B4RKH1)
- Neisseria meningitidis serogroup A / serotype 4A (strain DSM 15465 / Z2491): dut (Q9JUW1)
- Neisseria meningitidis serogroup B (strain ATCC BAA-335 / MC58): dut (Q9JZU7)
- Neisseria meningitidis serogroup C (strain 053442): dut (A9M439)
- Neurospora crassa (strain ATCC 24698 / 74-OR23-1A / CBS 708.71 / DSM 1257 / FGSC 987): dut-1 (Q6MVL2)
- Nitrobacter hamburgensis (strain DSM 10229 / NCIMB 13809 / X14): dut (Q1QS44)
- Nitrobacter winogradskyi (strain ATCC 25391 / DSM 10237 / CIP 104748 / NCIMB 11846 / Nb-255): dut (Q3SWM9)
- Nitrosococcus oceani (strain ATCC 19707 / BCRC 17464 / JCM 30415 / NCIMB 11848 / C-107): dut (Q3J6W1)
- Nitrosomonas europaea (strain ATCC 19718 / CIP 103999 / KCTC 2705 / NBRC 14298): dut (Q82UM1)
- Nitrosomonas eutropha (strain DSM 101675 / C91 / Nm57): dut (Q0AHX8)
- Nitrosospira multiformis (strain ATCC 25196 / NCIMB 11849 / C 71): dut (Q2Y742)
- Nocardia farcinica (strain IFM 10152): dut (Q5YT90)
- Orf virus (strain NZ2) (OV NZ-2): DUT (P14597)
- Orientia tsutsugamushi (strain Boryong) (Rickettsia tsutsugamushi): dut (A5CD09)
- Orientia tsutsugamushi (strain Ikeda) (Rickettsia tsutsugamushi): dut (B3CSS7)
- Oryza sativa subsp. japonica (Rice): DUT (Q10FF9)
- Ovine maedi visna related virus (strain South Africa) (SA-OMVV) (Ovine lentivirus): pol (P16901)
- Paraburkholderia phymatum (strain DSM 17167 / CIP 108236 / LMG 21445 / STM815) (Burkholderia phymatum): dut (B2JDY5)
- Paraburkholderia phytofirmans (strain DSM 17436 / LMG 22146 / PsJN) (Burkholderia phytofirmans): dut (B2T6J1)
- Paraburkholderia xenovorans (strain LB400): dut (Q13UV8)
- Paramecium bursaria Chlorella virus 1 (PBCV-1): A551L (O41033)
- Parvibaculum lavamentivorans (strain DS-1 / DSM 13023 / NCIMB 13966): dut (A7HZC0)
- Pasteurella multocida (strain Pm70): dut (P57914)
- Pectobacterium atrosepticum (strain SCRI 1043 / ATCC BAA-672) (Erwinia carotovora subsp. atroseptica): dut (Q6DAV9)
- Pectobacterium carotovorum subsp. carotovorum (strain PC1): dut (C6DIC3)
- Pelodictyon phaeoclathratiforme (strain DSM 5477 / BU-1): dut (B4SBF1)
- Phocaeicola vulgatus (strain ATCC 8482 / DSM 1447 / JCM 5826 / CCUG 4940 / NBRC 14291 / NCTC 11154) (Bacteroides vulgatus): dut (A6L083)
- Photorhabdus laumondii subsp. laumondii (strain DSM 15139 / CIP 105565 / TT01) (Photorhabdus luminescens subsp. laumondii): dut (Q7MAX3)
- Picosynechococcus sp. (strain ATCC 27264 / PCC 7002 / PR-6) (Agmenellum quadruplicatum): dut (B1XM22)
- Polynucleobacter asymbioticus (strain DSM 18221 / CIP 109841 / QLW-P1DMWA-1) (Polynucleobacter necessarius subsp. asymbioticus): dut (A4SZP2)
- Polynucleobacter necessarius subsp. necessarius (strain STIR1): dut (B1XW28)
- Porphyromonas gingivalis (strain ATCC 33277 / DSM 20709 / CIP 103683 / JCM 12257 / NCTC 11834 / 2561): dut (B2RJH1)
- Porphyromonas gingivalis (strain ATCC BAA-308 / W83): dut (Q7MVT6)
- Prosthecochloris aestuarii (strain DSM 271 / SK 413): dut (B4S912)
- Proteus mirabilis (strain HI4320): dut (B4F0W6)
- Protochlamydia amoebophila (strain UWE25): dut (Q6MEK7)
- Pseudomonas aeruginosa (strain ATCC 15692 / DSM 22644 / CIP 104116 / JCM 14847 / LMG 12228 / 1C / PRS 101 / PAO1): dut (Q9HTN3)
- Pseudomonas aeruginosa (strain LESB58): dut (B7V5L2)
- Pseudomonas aeruginosa (strain UCBPP-PA14): dut (Q02E41)
- Pseudomonas entomophila (strain DSM 28517 / CCUG 61470 / CECT 7985 / L48): dut (Q1I2U1)
- Pseudomonas fluorescens (strain ATCC BAA-477 / NRRL B-23932 / Pf-5): dut (Q4K3S2)
- Pseudomonas fluorescens (strain Pf0-1): dut (Q3K4M6)
- Pseudomonas fluorescens (strain SBW25): dut (C3K473)
- Pseudomonas paraeruginosa (strain DSM 24068 / PA7) (Pseudomonas aeruginosa (strain PA7)): dut (A6VEC8)
- Pseudomonas putida (strain ATCC 47054 / DSM 6125 / CFBP 8728 / NCIMB 11950 / KT2440): dut (Q88C95)
- Pseudomonas putida (strain ATCC 700007 / DSM 6899 / JCM 31910 / BCRC 17059 / LMG 24140 / F1): dut (A5WB04)
- Pseudomonas putida (strain GB-1): dut (B0KQ89)
- Pseudomonas putida (strain W619): dut (B1J4L9)
- Pseudomonas savastanoi pv. phaseolicola (strain 1448A / Race 6) (Pseudomonas syringae pv. phaseolicola (strain 1448A / Race 6)): dut (Q48Q06)
- Pseudomonas syringae pv. syringae (strain B728a): dut (Q4ZZX9)
- Pseudomonas syringae pv. tomato (strain ATCC BAA-871 / DC3000): dut (Q88BD3)
- Psittacid herpesvirus 1 (isolate Amazon parrot/-/97-0001/1997) (PsHV-1) (Pacheco's disease virus): DUT (Q6UDM0)
- Psychrobacter arcticus (strain DSM 17307 / VKM B-2377 / 273-4): dut (Q4FU67)
- Psychrobacter cryohalolentis (strain ATCC BAA-1226 / DSM 17306 / VKM B-2378 / K5): dut (Q1QDA0)
- Psychrobacter sp. (strain PRwf-1): dut (A5WGH5)
- Psychromonas ingrahamii (strain DSM 17664 / CCUG 51855 / 37): dut (A1SR17)
- Rabbitpox virus (strain Utrecht) (RPV): OPG046 (Q6RZR1)
- Ralstonia nicotianae (strain ATCC BAA-1114 / GMI1000) (Ralstonia solanacearum): dut (Q8XWL1)
- Ralstonia pickettii (strain 12J): dut (B2UAR0)
- Rattus norvegicus (Rat): Dut (P70583)
- Rhizobium etli (strain ATCC 51251 / DSM 11541 / JCM 21823 / NBRC 15573 / CFN 42): dut (Q2KDD4)
- Rhizobium etli (strain CIAT 652): dut (B3PZ69)
- Rhizobium johnstonii (strain DSM 114642 / LMG 32736 / 3841) (Rhizobium leguminosarum bv. viciae): dut (Q1MMG6)
- Rhizobium leguminosarum bv. trifolii (strain WSM2304): dut (B5ZYI7)
- Rhizobium meliloti (strain 1021) (Ensifer meliloti) (Sinorhizobium meliloti): dut (Q92SM6)
- Rhizobium rhizogenes (strain K84 / ATCC BAA-868) (Agrobacterium radiobacter): dut (B9J7P6)
- Rhizorhabdus wittichii (strain DSM 6014 / CCUG 31198 / JCM 15750 / NBRC 105917 / EY 4224 / RW1) (Sphingomonas wittichii): dut (A5VG00)
- Rhodococcus erythropolis (strain PR4 / NBRC 100887): dut (C0ZYU5)
- Rhodopseudomonas palustris (strain ATCC BAA-98 / CGA009): dut (P61911)
- Rhodopseudomonas palustris (strain BisB18): dut (Q21CD0)
- Rhodopseudomonas palustris (strain BisB5): dut (Q13EP1)
- Rhodopseudomonas palustris (strain HaA2): dut (Q2J2H6)
- Rhodopseudomonas palustris (strain TIE-1): dut (B3Q616)
- Rhodospirillum centenum (strain ATCC 51521 / SW): dut (B6IVT5)
- Rickettsia africae (strain ESF-5): dut (C3PNB9)
- Rickettsia akari (strain Hartford): dut (A8GNB1)
- Rickettsia bellii (strain OSU 85-389): dut (A8GXE5)
- Rickettsia bellii (strain RML369-C): dut (Q1RJQ1)
- Rickettsia canadensis (strain McKiel): dut (A8EZ30)
- Rickettsia conorii (strain ATCC VR-613 / Malish 7): dut (Q92I74)
- Rickettsia felis (strain ATCC VR-1525 / URRWXCal2) (Rickettsia azadi): dut (Q4ULV2)
- Rickettsia massiliae (strain Mtu5): dut (A8F1H0)
- Rickettsia peacockii (strain Rustic): dut (C4K2C2)
- Rickettsia prowazekii (strain Madrid E): dut (Q9ZDD2)
- Rickettsia rickettsii (strain Iowa): dut (B0BXE1)
- Rickettsia rickettsii (strain Sheila Smith): dut (A8GRY1)
- Rickettsia typhi (strain ATCC VR-144 / Wilmington): dut (Q68WX8)
- Roseobacter denitrificans (strain ATCC 33942 / OCh 114) (Erythrobacter sp. (strain OCh 114)) (Roseobacter denitrificans): dut (Q16AZ3)
- Ruegeria pomeroyi (strain ATCC 700808 / DSM 15171 / DSS-3) (Silicibacter pomeroyi): dut (Q5LWD3)
- Saccharomyces cerevisiae (strain ATCC 204508 / S288c) (Baker's yeast): DUT1 (P33317)
- Saimiriine herpesvirus 2 (strain 11) (SaHV-2) (Herpesvirus saimiri): DUT (Q01034)
- Salmonella agona (strain SL483): dut (B5EXE4), nudI (B5EZH4)
- Salmonella arizonae (strain ATCC BAA-731 / CDC346-86 / RSK2980): dut (A9MKN5), nudI (A9MJC8)
- Salmonella choleraesuis (strain SC-B67): dut (Q57IA2), nudI (Q57M59)
- Salmonella dublin (strain CT_02021853): dut (B5FM63), nudI (B5FNT5)
- Salmonella enteritidis PT4 (strain P125109): dut (B5R5G4), nudI (B5R268)
- Salmonella gallinarum (strain 287/91 / NCTC 13346): dut (B5RGE7), nudI (B5RCC0)
- Salmonella heidelberg (strain SL476): dut (B4T9C4), nudI (B4TBG2)
- Salmonella newport (strain SL254): dut (B4SXE1), nudI (B4SYW7)
- Salmonella paratyphi A (strain AKU_12601): dut (B5BI14), nudI (B5BCQ0)
- Salmonella paratyphi A (strain ATCC 9150 / SARB42): dut (Q5PC28), nudI (Q5PC77)
- Salmonella paratyphi B (strain ATCC BAA-1250 / SPB7): dut (A9MVN5), nudI (A9N5B7)
- Salmonella paratyphi C (strain RKS4594): dut (C0Q1X2), nudI (C0Q073)
- Salmonella schwarzengrund (strain CVM19633): dut (B4TZY1), nudI (B4TPH8)
- Salmonella typhi: dut (P64009), nudI (Q8Z544)
- Salmonella typhimurium (strain LT2 / SGSC1412 / ATCC 700720): dut (P64008), nudI (Q8ZNF5)
- Schizosaccharomyces pombe (strain 972 / ATCC 24843) (Fission yeast): SPAC644.05c (Q9P6Q5)
- Serratia proteamaculans (strain 568): dut (A8GLE7)
- Sheep pulmonary adenomatosis virus (Jaagsiekte sheep retrovirus) (JSRV): pol (P31623), pro (P31625)
- Shewanella amazonensis (strain ATCC BAA-1098 / SB2B): dut (A1S2D0)
- Shewanella baltica (strain OS155 / ATCC BAA-1091): dut (A3CZJ4)
- Shewanella baltica (strain OS185): dut (A6WIA4)
- Shewanella baltica (strain OS195): dut (A9KY02)
- Shewanella baltica (strain OS223): dut (B8E4J3)
- Shewanella denitrificans (strain OS217 / ATCC BAA-1090 / DSM 15013): dut (Q12SF7)
- Shewanella frigidimarina (strain NCIMB 400): dut (Q07WF9)
- Shewanella halifaxensis (strain HAW-EB4): dut (B0TQK9)
- Shewanella loihica (strain ATCC BAA-1088 / PV-4): dut (A3QIQ1)
- Shewanella oneidensis (strain ATCC 700550 / JCM 31522 / CIP 106686 / LMG 19005 / NCIMB 14063 / MR-1): dut (Q8E9M0)
- Shewanella pealeana (strain ATCC 700345 / ANG-SQ1): dut (A8H9B2)
- Shewanella piezotolerans (strain WP3 / JCM 13877): dut (B8CM27)
- Shewanella putrefaciens (strain CN-32 / ATCC BAA-453): dut (A4Y2K9)
- Shewanella sediminis (strain HAW-EB3): dut (A8FQ73)
- Shewanella sp. (strain ANA-3): dut (A0L1S1)
- Shewanella sp. (strain MR-4): dut (Q0HE54)
- Shewanella sp. (strain MR-7): dut (Q0HZU5)
- Shewanella sp. (strain W3-18-1): dut (A1REU2)
- Shewanella woodyi (strain ATCC 51908 / MS32): dut (B1KL07)
- Shigella boydii serotype 18 (strain CDC 3083-94 / BS512): dut (B2TTV4)
- Shigella boydii serotype 4 (strain Sb227): dut (Q31UY6)
- Shigella dysenteriae serotype 1 (strain Sd197): dut (Q329L7)
- Shigella flexneri: dut (Q83PN3), nudI (Q83KB9)
- Shigella flexneri serotype 5b (strain 8401): dut (Q0SYG7), nudI (Q0T2N2)
- Shigella sonnei (strain Ss046): dut (Q3YW02), nudI (Q3YZV5)
- Simian retrovirus SRV-1: pol (P04025), pro (P04024)
- Simian retrovirus SRV-2: pol (P51517), pro (P51518)
- Sinorhizobium medicae (strain WSM419) (Ensifer medicae): dut (A6UFD9)
- Sodalis glossinidius (strain morsitans): dut (Q2NQU0)
- Solanum lycopersicum (Tomato) (Lycopersicon esculentum): P32518
- Solibacter usitatus (strain Ellin6076): dut (Q02BZ2)
- Squirrel monkey retrovirus (SMRV-H) (SMRV-HLB): pol (P03364), pro (P21407)
- Streptomyces avermitilis (strain ATCC 31267 / DSM 46492 / JCM 5070 / NBRC 14893 / NCIMB 12804 / NRRL 8165 / MA-4680): dut (Q82KK4)
- Streptomyces coelicolor (strain ATCC BAA-471 / A3(2) / M145): dut (O54134)
- Streptomyces griseus subsp. griseus (strain JCM 4626 / CBS 651.72 / NBRC 13350 / KCC S-0626 / ISP 5235): dut (B1VXM7)
- Stutzerimonas stutzeri (strain A1501) (Pseudomonas stutzeri): dut (A4VGS6)
- Suid herpesvirus 1 (strain Kaplan) (SuHV-1) (Pseudorabies virus (strain Kaplan)): DUT (Q90030)
- Sulfolobus islandicus rod-shaped virus 1 (SIRV-1) (Sulfolobus virus SIRV-1): 158a (O71028)
- Swinepox virus (strain Kasza) (SWPV): DUT (P32208)
- Syntrophomonas wolfei subsp. wolfei (strain DSM 2245B / Goettingen): dut (Q0AYH7)
- Syntrophotalea carbinolica (strain DSM 2380 / NBRC 103641 / GraBd1) (Pelobacter carbinolicus): dut (Q3A499)
- Syntrophus aciditrophicus (strain SB): dut (Q2LWT5)
- Thermoanaerobacter pseudethanolicus (strain ATCC 33223 / 39E) (Clostridium thermohydrosulfuricum): dut (B0K9P1)
- Thermoanaerobacter sp. (strain X514): dut (B0K1C7)
- Thermobifida fusca (strain YX): dut (Q47NK1)
- Thiobacillus denitrificans (strain ATCC 25259 / T1): dut (Q3SFR7)
- Tolumonas auensis (strain DSM 9187 / NBRC 110442 / TA 4): dut (C4L816)
- Treponema denticola (strain ATCC 35405 / DSM 14222 / CIP 103919 / JCM 8153 / KCTC 15104): dut (P61912)
- Treponema pallidum (strain DSM 117211 / Nichols): dut (O83855)
- Treponema pallidum subsp. pallidum (strain SS14): dut (B2S4C2)
- Trichodesmium erythraeum (strain IMS101): dut (Q113K0)
- Tropheryma whipplei (strain TW08/27) (Whipple's bacillus): dut (Q83I22)
- Tropheryma whipplei (strain Twist) (Whipple's bacillus): dut (Q83G43)
- Vaccinia virus (strain Ankara) (VACV): OPG046 (Q76RE7)
- Vaccinia virus (strain Copenhagen) (VACV): OPG046 (P68634)
- Vaccinia virus (strain L-IVP) (VACV): OPG046 (P68635)
- Vaccinia virus (strain Western Reserve) (VACV) (Vaccinia virus (strain WR)): OPG046 (P17374)
- Varicella-zoster virus (strain Dumas) (HHV-3) (Human herpesvirus 3): DUT (P09254)
- Varicella-zoster virus (strain Oka vaccine) (HHV-3) (Human herpesvirus 3): DUT (Q4JQW7)
- Variola virus: OPG046 (P0DSZ8)
- Variola virus (isolate Human/India/Ind3/1967) (VARV) (Smallpox virus): OPG046 (P0DSZ7)
- Wigglesworthia glossinidia brevipalpis: dut (Q8D2F3)
- Wolbachia pipientis subsp. Culex pipiens (strain wPip): dut (B3CL69)
- Wolbachia pipientis wMel: dut (P61913)
- Wolbachia sp. subsp. Brugia malayi (strain TRS): dut (Q5GST1)
- Wolbachia sp. subsp. Drosophila simulans (strain wRi): dut (C0R5L9)
- Wolinella succinogenes (strain ATCC 29543 / DSM 1740 / CCUG 13145 / JCM 31913 / LMG 7466 / NCTC 11488 / FDC 602W) (Vibrio succinogenes): dut (Q7M9N1)
- Xanthomonas campestris pv. campestris (strain 8004): dut (Q4UPP2)
- Xanthomonas campestris pv. campestris (strain ATCC 33913 / DSM 3586 / NCPPB 528 / LMG 568 / P 25): dut (Q8P458)
- Xanthomonas campestris pv. campestris (strain B100): dut (B0RXM3)
- Xanthomonas citri pv. citri (strain 306): dut (Q8PFR5)
- Xanthomonas euvesicatoria pv. vesicatoria (strain 85-10) (Xanthomonas campestris pv. vesicatoria): dut (Q3BNA6)
- Xanthomonas oryzae pv. oryzae (strain KACC10331 / KXO85): dut (Q5H5L9)
- Xanthomonas oryzae pv. oryzae (strain MAFF 311018): dut (Q2P8A8)
- Xanthomonas oryzae pv. oryzae (strain PXO99A): dut (B2SS19)
- Xylella fastidiosa (strain 9a5c): dut (Q9PGZ6)
- Xylella fastidiosa (strain M12): dut (B0U1I2)
- Xylella fastidiosa (strain M23): dut (B2I6M7)
- Xylella fastidiosa (strain Temecula1 / ATCC 700964): dut (Q87F19)
- Yaba monkey tumor virus (strain VR587) (YMTV): DUT (Q6TUZ4)
- Yarrowia lipolytica (strain CLIB 122 / E 150) (Yeast) (Candida lipolytica): DUT1 (Q6C141)
- Yersinia enterocolitica serotype O:8 / biotype 1B (strain NCTC 13174 / 8081): dut (A1JHX0)
- Yersinia pestis: dut (Q8ZJP5)
- Yersinia pestis bv. Antiqua (strain Angola): dut (A9R672)
- Yersinia pseudotuberculosis serotype I (strain IP32953): dut (Q66GD8)
- Yersinia pseudotuberculosis serotype O:1b (strain IP 31758): dut (A7FCT2)
- Zymomonas mobilis subsp. mobilis (strain ATCC 31821 / ZM4 / CP4): dut (Q9X3X5)
